Caption: An example of a tree (dmax = 3) generated using the regulatory interactions derived from pathway databases for a sample gene PPP3CA. Node types are denoted as Genes (ovals), Protein complexes (rectangles), gene families (pentagon), abstract concepts (hexagon). The edges are colored according to their regulatory function with protein activation (red), transcriptional regulation (blue), component of protein complex (black) and gene family member (grey). The root node's epigenetic and sCNA measurements (rounded rectangles), considered as additional regulatory parents, are connected by green arrows. The nodes chosen as regulators are marked () along with their depths.
Paper: Non-Linear Bayesian Framework to Determine the Transcriptional Effects of Cancer-Associated Genomic Aberrations. Abolfazl Razi, et al. Conf Proc IEEE Eng Med Biol Soc. ;2015:6514-6518. PMC5341149, F1
Pathway figure: An example of a tree (dmax = 3) generated using the regulatory interactions derived from pathway databases for a sample gene PPP3CA
